Reaction: sn-glycerol 3-phosphate (MNXM66) + Cis-hexadec-9-enoyl-[acyl-carrier protein] (n-C16:1) (MNXM89949) = acyl carrier protein + 1-hexadec-9-enoyl-sn-glycerol 3-phosphate (MNXM91047)
Not balanced or not checked.
Compounds:
- sn-glycerol 3-phosphate (MNXM66; chebi:57597), C3H7O6P, charge -2, SMILES O=P([O-])([O-])OC[C@H](O)CO
- Cis-hexadec-9-enoyl-[acyl-carrier protein] (n-C16:1) (MNXM89949; biggM:hdeACP), C27H49N2O8PS*, charge -1, SMILES [*]OP(=O)([O-])OCC(C)(C)C(O)C(=O)NCCC(=O)NCCSC(=O)CCCCCCCC=CCCCCCC
- acyl carrier protein (named as in the source reaction)
- 1-hexadec-9-enoyl-sn-glycerol 3-phosphate (MNXM91047; biggM:1hdec9eg3p)

The same reaction in each source database:
- BiGG: 1-hexadec-9-enoyl-sn-glycerol 3-phosphate + Acyl carrier protein = Glycerol 3-phosphate + Cis-hexadec-9-enoyl-[acyl-carrier protein] (n-C16:1)
- BiGG: Acyl carrier protein + 1-hexadec-9-enoyl-sn-glycerol 3-phosphate = Glycerol 3-phosphate + Cis-hexadec-9-enoyl-[acyl-carrier protein] (n-C16:1)

Names: Glycerol-3-phosphate acyltransferase (C16:1); Glycerol-3-phosphate: acyl-ACP acyltransferase (16:1(9Z)); glycerol-3-phosphate 1-O-acyltransferase
EC numbers: 2.3.1.15 (glycerol-3-phosphate 1-O-acyltransferase)
Source identifiers: BiGG G3PAT161, BiGG G3PAT1619Z_h
MetaNetX MNXR99859
